Organism: Mus musculus
Source: PhosphoSitePlus kinase-substrate dataset
Notation: residue and position, then seven residues on each side, with modifiable residues in lower case

Substrates (3):
- Taok1 (TAO kinase 1): T440 RNREHFAtIRTAsLV (in vivo, human kinase)
- Rhoa (ras homolog family member A): S26 tCLLIVFsKDQFPEV in Ras (in vitro)
- Taok2 (TAO kinase 2): T475 RNRDHFAtIRTAsLV (in vivo, human kinase)

Kinase: Stk24 (serine/threonine kinase 24)
